Reaction: L-galactono-1,4-lactone + 4 an oxidized c-type cytochrome = L-dehydroascorbic acid + 4 H(+) + 4 Cytochromes-C-Reduced
Mass and charge balanced.

The same reaction in each source database:
- ModelSEED: L-Galactono-1,4-lactone + 4 Cytochromes-C-Oxidized = 4 H+ + Dehydroascorbate + 4 Cytochromes-C-Reduced

Names: L-galactonolactone dehydrogenase; RXN-13183.c
EC numbers: 1.3.2.3 (L-galactonolactone dehydrogenase)
Source identifiers: ModelSEED rxn23448
MetaNetX MNXR176614
